L-histidine biosynthesis in Gemmatimonas aurantiaca (strain DSM 14586 / JCM 11422 / NBRC 100505 / T-27)

Class: Amino-acid biosynthesis

Sub-pathway: L-histidine from 5-phospho-alpha-D-ribose 1-diphosphate
Step 1 of 9: ATP phosphoribosyltransferase, gene hisG (GAU_0140), UniProt C1A4M2, EC 2.4.2.17
  1-(5-phospho-beta-D-ribosyl)-ATP + diphosphate = 5-phospho-alpha-D-ribose 1-diphosphate + ATP [RHEA:18473]
  Cofactors: Mg(2+)
  Regulation: Feedback inhibited by histidine.
  Location: Cytoplasm
  Evidence for the pathway: by sequence model
Step 4 of 9: 1-(5-phosphoribosyl)-5-[(5-phosphoribosylamino)methylideneamino] imidazole-4-carboxamide isomerase, gene hisA (GAU_0137), UniProt C1A4L9, EC 5.3.1.16
  1-(5-phospho-beta-D-ribosyl)-5-[(5-phospho-beta-D-ribosylamino)methylideneamino]imidazole-4-carboxamide = 5-[(5-phospho-1-deoxy-D-ribulos-1-ylimino)methylamino]-1-(5-phospho-beta-D-ribosyl)imidazole-4-carboxamide [RHEA:15469]
  Location: Cytoplasm
  Evidence for the pathway: by sequence model
